The relationship between hyperglycemia, iAng II, and pathological effects
Intracellular Angiotensin II Production in Diabetic Rats Is Correlated With Cardiomyocyte Apoptosis, Oxidative Stress, and Cardiac Fibrosis. Vivek P. Singh, et al. Diabetes. 2008 Dec;57(12):3297-3306. PMC2584136, F6

Schematic representation of the relationship between hyperglycemia, iAng II, and pathological effects. In hyperglycemia, there is an increase in glucose oxidation through the tricarboxylic acid cycle in mitochondria, which results in enhanced generation of reactive oxygen species. Overproduction of superoxide inhibits glyceraldehyde-3-phosphate dehydrogenase activity, resulting in an accumulation of upstream metabolites of the glycolytic pathway. Increased levels of glyceraldehyde-3-phosphate (GAD-3P) cause activation of PKC isoforms through diacylglycerol (DAG) production and synthesis of advanced glycation end products (AGEs). There is increased shuttling of glucose through the hexosamine biosynthesis pathway, resulting in the modification of transcription factors through o-glycosylation. All of these products of hyperglycemia, i.e., oxidative stress, AGEs, PKC, and o-glycosylation of transcription factors, activate expression of RAS components. Cardiac myocytes synthesize and retain Ang II intracellularly in hyperglycemia, whereas cardiac fibroblasts increase both intra- and extracellular Ang II. iAng II could directly increase oxidative stress and cellular apoptosis through unidentified mechanisms and/or could enhance expression of RAS components through a positive feedback mechanism, resulting in enhanced extracellular Ang II levels as well, particularly via cardiac fibroblasts. Extracellular Ang II in turn causes oxidative stress, cardiac myocyte apoptosis, and cardiac fibrosis through the AT1 receptor. Interrupting this cycle by blocking Ang II synthesis provides protection from hyperglycemia-induced pathological events. ACE inhibitors or ARBs would block only the extracellular synthesis or actions, respectively, of Ang II; whereas a renin inhibitor would block both intra- and extracellular Ang II synthesis, the latter providing an explanation for the more pronounced effects of aliskiren observed in this study.

Automatic matches of the figure's words to Homo sapiens gene names (unchecked): PRKCE, PRKCZ, SLC33A1, AGT, ACE, PRKCD, PRKCB, GAD1, PRKD3, PRKCQ, PRKCI, PRKCG, PRKCA, PRKCH
